Reaction catalysed:
- 2-deoxystreptamine + UDP-alpha-D-glucose = 2'-deamino-2'-hydroxyparomamine + UDP + H(+)
Rhea reactions: 2-deoxystreptamine + UDP-alpha-D-glucose = 2'-deamino-2'-hydroxyparomamine + UDP + H(+) (RHEA:34063)
Pathways recorded on its proteins:
- Antibiotic biosynthesis; kanamycin biosynthesis (1)

Swiss-Prot proteins (1 in 1 organisms):
- Streptomyces kanamyceticus: kanF (Q65CC1)

This is EC 2.4.1.284, 2-deoxystreptamine glucosyltransferase.
Class: Transferases (EC 2.-.-.-) > Glycosyltransferases (EC 2.4.-.-) > Hexosyltransferases (EC 2.4.1.-)
Comments:
- Involved in the biosynthesis of kanamycin B and kanamycin C.
- Also catalyzes EC 2.4.1.283, but activity is only one fifth of that with UDP-alpha-D-glucose.
